miR-199a-5p Is Upregulated during Fibrogenic Response to Tissue Injury and Mediates TGFbeta-Induced Lung Fibroblast Activation by Targeting Caveolin-1
miR-199a-5p Is Upregulated during Fibrogenic Response to Tissue Injury and Mediates TGFbeta-Induced Lung Fibroblast Activation by Targeting Caveolin-1. Christian Lacks Lino Cardenas, et al. PLoS Genet. 2013 Feb;9(2):e1003291. PMC3573122, F12

Persistent injury of the respiratory epithelium causes release of profibrotic factors such as TGFβ. In lung fibroblasts, TGFβ binds to TGFβR I (RI) and II (RII) and the resultant complex can be internalized via two distinct endocytic pathways. The clathrin-coated pit pathway (red arrows) increases TGFβ signal transduction leading to the activation of lung fibroblasts and ultimately lung fibrosis whereas the CAV1 lipid raft pathway (green arrows) mediates TGFβ/TGFβR complex degradation, thus decreasing TGFβ signaling and preventing lung fibrosis . Production of miR-199a-5p in response to TGFβ in lung fibroblasts results in CAV1 downregulation and subsequently, impaired TGFβ/TGFβR complex degradation. This miRNA-mediated mechanism for low CAV1 expression promotes TGFβ signaling and the pathogenic activation of lung fibroblasts. CAV1 = caveolin-1, TGFβ = Transforming Growth factor-β, TGFβR = Transforming Growth factor-β Receptor, SBE = SMAD Binding Element, ECM = Extracellular Matrix.
